glutathione amide metabolism

Source: MetaCyc pathway diagram

Processes:
1. H+ + glutathione amide disulfide + NADH => 2 glutathione amide + NAD+
   catalysed by: GarB (needs or is activated by FAD) (inhibited by Cu2+)
2. 2 glutathione amide + hydrogen peroxide => glutathione amide disulfide + 2 H2O
   catalysed by: GarA
3. glutathione amide + hydrogen sulfide + A => A(H2) + glutathione amide perthiol

Identifier: PWY-4181
